Kinetic measurements of one enzymatic reaction
Pseudomonas sp.: With NAD(+) or NADP(+) as acceptor (EC 1.1.1). Source: Enzymes of vitamin B6 degradation. Purification and properties of isopyridoxal dehydrogenase and 5-formyl-3-hydroxy-2-methylpyridine-4-carboxylic-acid dehydrogenase (PMID 3533936).
  - reverse direction; rate law Michaelis-Menten; pH 8, 25 °C; concentration(NAD+) 0.00025 M, concentration(2-Methyl-3-hydroxy-5-formylpyridine-4-carboxylate) 0.001 M, Km(2-Methyl-3-hydroxy-5-formylpyridine-4-carboxylate) 6.5e-05 M
  - reverse direction; rate law Michaelis-Menten; pH 8, 25 °C; Km(NADH) 2e-05 M, concentration(2-Methyl-3-hydroxy-5-formylpyridine-4-carboxylate) 0.001 M

Reaction: NAD+ + 4-Pyridoxate <-> NADH + H+ + 2-Methyl-3-hydroxy-5-formylpyridine-4-carboxylate (SABIO-RK)
Pathways: Microbial metabolism in diverse environments; Vitamin B6 metabolism
KEGG Reaction: R02993
MetaNetX Reaction: MNXR147948
Rhea Reaction: 63260
MetaCyc Reaction: RXN-19622